Organism: Desulfatibacillum aliphaticivorans

Sub-pathway: isopentenyl diphosphate from 1-deoxy-D-xylulose 5-phosphate
Step 4 of 6: 2-C-methyl-D-erythritol 2,4-cyclodiphosphate synthase, gene ispF (Dalk_0768), UniProt B8FHQ6, EC 4.6.1.12
  4-CDP-2-C-methyl-D-erythritol 2-phosphate = 2-C-methyl-D-erythritol 2,4-cyclic diphosphate + CMP [RHEA:23864]
  Cofactors: a divalent metal cation
  Evidence for the pathway: by sequence model

Pathway: isopentenyl diphosphate biosynthesis via DXP pathway (isoprenoid biosynthesis) in Desulfatibacillum aliphaticivorans.
